Metabolism of Aromatic Compounds (pathway)

ModelSEED model template for mycobacteria. Each reaction is followed by the functional roles that bring it into a model.

Muconolactone <=> H+ + cis,cis-Muconate (rxn02782; conditional)
  requires: Muconate cycloisomerase (EC 5.5.1.1)
Muconolactone <=> H+ + 3-oxoadipate-enol-lactone (rxn02971; conditional)
  requires: Muconolactone isomerase (EC 5.3.3.4)